TBXAS1 (thromboxane A synthase 1 (platelet))
Signalling relations curated in SPIKE. Organism: Homo sapiens.

Upstream: PPARG inhibits (-) TBXAS1 by transcription regulation. via an interaction with NRF2 [Ikeda 2000, PMID 10930400]